Hayer2005_AMPAR_traff_model1 (BioModels MODEL9086518048) (part 7 of 7)

Publication: PMID 16110334

323. PP1_PSD_slash_PP1_minus_active_PSD_slash_PP1_sbo_15_sbc__2: PP1_PSD_slash_PP1_minus_active_PSD_slash_PP1_sbo_15_sbc__slash_PP1_sbo_15_sbc__cplx [geometry_sbo_1_sbc_] => AMPAR_memb_slash_A_B831_star_ [geometry_sbo_1_sbc_] + PP1_PSD_slash_PP1_minus_active_PSD [geometry_sbo_1_sbc_]
   rate = k3 * PP1_PSD_slash_PP1_minus_active_PSD_slash_PP1_sbo_15_sbc__slash_PP1_sbo_15_sbc__cplx
   with k3 = 1.7e-18 litre second^-1
324. PP1_PSD_slash_PP1_minus_active_PSD_slash_PP1_sbo_16_sbc__1: AMPAR_memb_slash_A835_star_845_star__B835_star_845_star_ [geometry_sbo_1_sbc_] + PP1_PSD_slash_PP1_minus_active_PSD [geometry_sbo_1_sbc_] <=> PP1_PSD_slash_PP1_minus_active_PSD_slash_PP1_sbo_16_sbc__slash_PP1_sbo_16_sbc__cplx [geometry_sbo_1_sbc_]
   rate = k1 * AMPAR_memb_slash_A835_star_845_star__B835_star_845_star_ * PP1_PSD_slash_PP1_minus_active_PSD - k2 * PP1_PSD_slash_PP1_minus_active_PSD_slash_PP1_sbo_16_sbc__slash_PP1_sbo_16_sbc__cplx
   with k1 = 8.7498e-18 litre^2 10^-6 mole^-1 second^-1, k2 = 6.8e-18 litre second^-1
325. PP1_PSD_slash_PP1_minus_active_PSD_slash_PP1_sbo_16_sbc__2: PP1_PSD_slash_PP1_minus_active_PSD_slash_PP1_sbo_16_sbc__slash_PP1_sbo_16_sbc__cplx [geometry_sbo_1_sbc_] => AMPAR_memb_slash_A831_star__B831_star_845_star_ [geometry_sbo_1_sbc_] + PP1_PSD_slash_PP1_minus_active_PSD [geometry_sbo_1_sbc_]
   rate = k3 * PP1_PSD_slash_PP1_minus_active_PSD_slash_PP1_sbo_16_sbc__slash_PP1_sbo_16_sbc__cplx
   with k3 = 1.7e-18 litre second^-1
326. PP1_PSD_slash_PP1_minus_active_PSD_slash_PP1_sbo_17_sbc__1: AMPAR_memb_slash_A835_star_845_star__B835_star_845_star_ [geometry_sbo_1_sbc_] + PP1_PSD_slash_PP1_minus_active_PSD [geometry_sbo_1_sbc_] <=> PP1_PSD_slash_PP1_minus_active_PSD_slash_PP1_sbo_17_sbc__slash_PP1_sbo_17_sbc__cplx [geometry_sbo_1_sbc_]
   rate = k1 * AMPAR_memb_slash_A835_star_845_star__B835_star_845_star_ * PP1_PSD_slash_PP1_minus_active_PSD - k2 * PP1_PSD_slash_PP1_minus_active_PSD_slash_PP1_sbo_17_sbc__slash_PP1_sbo_17_sbc__cplx
   with k1 = 8.7498e-18 litre^2 10^-6 mole^-1 second^-1, k2 = 6.8e-18 litre second^-1
327. PP1_PSD_slash_PP1_minus_active_PSD_slash_PP1_sbo_17_sbc__2: PP1_PSD_slash_PP1_minus_active_PSD_slash_PP1_sbo_17_sbc__slash_PP1_sbo_17_sbc__cplx [geometry_sbo_1_sbc_] => AMPAR_memb_slash_A831_star_845_star__B831_star_ [geometry_sbo_1_sbc_] + PP1_PSD_slash_PP1_minus_active_PSD [geometry_sbo_1_sbc_]
   rate = k3 * PP1_PSD_slash_PP1_minus_active_PSD_slash_PP1_sbo_17_sbc__slash_PP1_sbo_17_sbc__cplx
   with k3 = 1.7e-18 litre second^-1
328. PP1_PSD_slash_PP1_minus_active_PSD_slash_PP1_sbo_18_sbc__1: AMPAR_memb_slash_A831_star__B831_star_845_star_ [geometry_sbo_1_sbc_] + PP1_PSD_slash_PP1_minus_active_PSD [geometry_sbo_1_sbc_] <=> PP1_PSD_slash_PP1_minus_active_PSD_slash_PP1_sbo_18_sbc__slash_PP1_sbo_18_sbc__cplx [geometry_sbo_1_sbc_]
   rate = k1 * AMPAR_memb_slash_A831_star__B831_star_845_star_ * PP1_PSD_slash_PP1_minus_active_PSD - k2 * PP1_PSD_slash_PP1_minus_active_PSD_slash_PP1_sbo_18_sbc__slash_PP1_sbo_18_sbc__cplx
   with k1 = 8.7498e-18 litre^2 10^-6 mole^-1 second^-1, k2 = 6.8e-18 litre second^-1
329. PP1_PSD_slash_PP1_minus_active_PSD_slash_PP1_sbo_18_sbc__2: PP1_PSD_slash_PP1_minus_active_PSD_slash_PP1_sbo_18_sbc__slash_PP1_sbo_18_sbc__cplx [geometry_sbo_1_sbc_] => AMPAR_memb_slash_A831_star__B831_star_ [geometry_sbo_1_sbc_] + PP1_PSD_slash_PP1_minus_active_PSD [geometry_sbo_1_sbc_]
   rate = k3 * PP1_PSD_slash_PP1_minus_active_PSD_slash_PP1_sbo_18_sbc__slash_PP1_sbo_18_sbc__cplx
   with k3 = 1.7e-18 litre second^-1
330. PP1_PSD_slash_PP1_minus_active_PSD_slash_PP1_sbo_19_sbc__1: AMPAR_memb_slash_A831_star_845_star__B831_star_ [geometry_sbo_1_sbc_] + PP1_PSD_slash_PP1_minus_active_PSD [geometry_sbo_1_sbc_] <=> PP1_PSD_slash_PP1_minus_active_PSD_slash_PP1_sbo_19_sbc__slash_PP1_sbo_19_sbc__cplx [geometry_sbo_1_sbc_]
   rate = k1 * AMPAR_memb_slash_A831_star_845_star__B831_star_ * PP1_PSD_slash_PP1_minus_active_PSD - k2 * PP1_PSD_slash_PP1_minus_active_PSD_slash_PP1_sbo_19_sbc__slash_PP1_sbo_19_sbc__cplx
   with k1 = 8.7498e-18 litre^2 10^-6 mole^-1 second^-1, k2 = 6.8e-18 litre second^-1
331. PP1_PSD_slash_PP1_minus_active_PSD_slash_PP1_sbo_19_sbc__2: PP1_PSD_slash_PP1_minus_active_PSD_slash_PP1_sbo_19_sbc__slash_PP1_sbo_19_sbc__cplx [geometry_sbo_1_sbc_] => AMPAR_memb_slash_A831_star__B831_star_ [geometry_sbo_1_sbc_] + PP1_PSD_slash_PP1_minus_active_PSD [geometry_sbo_1_sbc_]
   rate = k3 * PP1_PSD_slash_PP1_minus_active_PSD_slash_PP1_sbo_19_sbc__slash_PP1_sbo_19_sbc__cplx
   with k3 = 1.7e-18 litre second^-1
332. PP1_PSD_slash_PP1_minus_active_PSD_slash_PP1_sbo_20_sbc__1: AMPAR_memb_slash_A_B831_star_845_star_ [geometry_sbo_1_sbc_] + PP1_PSD_slash_PP1_minus_active_PSD [geometry_sbo_1_sbc_] <=> PP1_PSD_slash_PP1_minus_active_PSD_slash_PP1_sbo_20_sbc__slash_PP1_sbo_20_sbc__cplx [geometry_sbo_1_sbc_]
   rate = k1 * AMPAR_memb_slash_A_B831_star_845_star_ * PP1_PSD_slash_PP1_minus_active_PSD - k2 * PP1_PSD_slash_PP1_minus_active_PSD_slash_PP1_sbo_20_sbc__slash_PP1_sbo_20_sbc__cplx
   with k1 = 8.7498e-18 litre^2 10^-6 mole^-1 second^-1, k2 = 1.4e-17 litre second^-1
333. PP1_PSD_slash_PP1_minus_active_PSD_slash_PP1_sbo_20_sbc__2: PP1_PSD_slash_PP1_minus_active_PSD_slash_PP1_sbo_20_sbc__slash_PP1_sbo_20_sbc__cplx [geometry_sbo_1_sbc_] => AMPAR_memb_slash_A_B845_star_ [geometry_sbo_1_sbc_] + PP1_PSD_slash_PP1_minus_active_PSD [geometry_sbo_1_sbc_]
   rate = k3 * PP1_PSD_slash_PP1_minus_active_PSD_slash_PP1_sbo_20_sbc__slash_PP1_sbo_20_sbc__cplx
   with k3 = 3.5e-18 litre second^-1
334. PP1_PSD_slash_PP1_minus_active_PSD_slash_PP1_sbo_21_sbc__1: AMPAR_memb_slash_A845_star__B831_star_845_star_ [geometry_sbo_1_sbc_] + PP1_PSD_slash_PP1_minus_active_PSD [geometry_sbo_1_sbc_] <=> PP1_PSD_slash_PP1_minus_active_PSD_slash_PP1_sbo_21_sbc__slash_PP1_sbo_21_sbc__cplx [geometry_sbo_1_sbc_]
   rate = k1 * AMPAR_memb_slash_A845_star__B831_star_845_star_ * PP1_PSD_slash_PP1_minus_active_PSD - k2 * PP1_PSD_slash_PP1_minus_active_PSD_slash_PP1_sbo_21_sbc__slash_PP1_sbo_21_sbc__cplx
   with k1 = 8.7498e-18 litre^2 10^-6 mole^-1 second^-1, k2 = 1.4e-17 litre second^-1
335. PP1_PSD_slash_PP1_minus_active_PSD_slash_PP1_sbo_21_sbc__2: PP1_PSD_slash_PP1_minus_active_PSD_slash_PP1_sbo_21_sbc__slash_PP1_sbo_21_sbc__cplx [geometry_sbo_1_sbc_] => AMPAR_memb_slash_A845_star__B845_star_ [geometry_sbo_1_sbc_] + PP1_PSD_slash_PP1_minus_active_PSD [geometry_sbo_1_sbc_]
   rate = k3 * PP1_PSD_slash_PP1_minus_active_PSD_slash_PP1_sbo_21_sbc__slash_PP1_sbo_21_sbc__cplx
   with k3 = 3.5e-18 litre second^-1
336. PP1_PSD_slash_PP1_minus_active_PSD_slash_PP1_sbo_22_sbc__1: AMPAR_memb_slash_A845_star__B831_star_ [geometry_sbo_1_sbc_] + PP1_PSD_slash_PP1_minus_active_PSD [geometry_sbo_1_sbc_] <=> PP1_PSD_slash_PP1_minus_active_PSD_slash_PP1_sbo_22_sbc__slash_PP1_sbo_22_sbc__cplx [geometry_sbo_1_sbc_]
   rate = k1 * AMPAR_memb_slash_A845_star__B831_star_ * PP1_PSD_slash_PP1_minus_active_PSD - k2 * PP1_PSD_slash_PP1_minus_active_PSD_slash_PP1_sbo_22_sbc__slash_PP1_sbo_22_sbc__cplx
   with k1 = 8.7498e-18 litre^2 10^-6 mole^-1 second^-1, k2 = 1.4e-17 litre second^-1
337. PP1_PSD_slash_PP1_minus_active_PSD_slash_PP1_sbo_22_sbc__2: PP1_PSD_slash_PP1_minus_active_PSD_slash_PP1_sbo_22_sbc__slash_PP1_sbo_22_sbc__cplx [geometry_sbo_1_sbc_] => AMPAR_memb_slash_A845_star__B [geometry_sbo_1_sbc_] + PP1_PSD_slash_PP1_minus_active_PSD [geometry_sbo_1_sbc_]
   rate = k3 * PP1_PSD_slash_PP1_minus_active_PSD_slash_PP1_sbo_22_sbc__slash_PP1_sbo_22_sbc__cplx
   with k3 = 3.5e-18 litre second^-1
338. PP1_PSD_slash_PP1_minus_active_PSD_slash_PP1_sbo_23_sbc__1: AMPAR_memb_slash_A_B831_star_ [geometry_sbo_1_sbc_] + PP1_PSD_slash_PP1_minus_active_PSD [geometry_sbo_1_sbc_] <=> PP1_PSD_slash_PP1_minus_active_PSD_slash_PP1_sbo_23_sbc__slash_PP1_sbo_23_sbc__cplx [geometry_sbo_1_sbc_]
   rate = k1 * AMPAR_memb_slash_A_B831_star_ * PP1_PSD_slash_PP1_minus_active_PSD - k2 * PP1_PSD_slash_PP1_minus_active_PSD_slash_PP1_sbo_23_sbc__slash_PP1_sbo_23_sbc__cplx
   with k1 = 8.7498e-18 litre^2 10^-6 mole^-1 second^-1, k2 = 1.4e-17 litre second^-1
339. PP1_PSD_slash_PP1_minus_active_PSD_slash_PP1_sbo_23_sbc__2: PP1_PSD_slash_PP1_minus_active_PSD_slash_PP1_sbo_23_sbc__slash_PP1_sbo_23_sbc__cplx [geometry_sbo_1_sbc_] => AMPAR_memb_slash_A_B [geometry_sbo_1_sbc_] + PP1_PSD_slash_PP1_minus_active_PSD [geometry_sbo_1_sbc_]
   rate = k3 * PP1_PSD_slash_PP1_minus_active_PSD_slash_PP1_sbo_23_sbc__slash_PP1_sbo_23_sbc__cplx
   with k3 = 3.5e-18 litre second^-1
340. PP1_PSD_slash_PP1_minus_active_PSD_slash_PP1_sbo_24_sbc__1: AMPAR_memb_slash_A835_star_845_star__B835_star_845_star_ [geometry_sbo_1_sbc_] + PP1_PSD_slash_PP1_minus_active_PSD [geometry_sbo_1_sbc_] <=> PP1_PSD_slash_PP1_minus_active_PSD_slash_PP1_sbo_24_sbc__slash_PP1_sbo_24_sbc__cplx [geometry_sbo_1_sbc_]
   rate = k1 * AMPAR_memb_slash_A835_star_845_star__B835_star_845_star_ * PP1_PSD_slash_PP1_minus_active_PSD - k2 * PP1_PSD_slash_PP1_minus_active_PSD_slash_PP1_sbo_24_sbc__slash_PP1_sbo_24_sbc__cplx
   with k1 = 8.7498e-18 litre^2 10^-6 mole^-1 second^-1, k2 = 1.4e-17 litre second^-1
341. PP1_PSD_slash_PP1_minus_active_PSD_slash_PP1_sbo_24_sbc__2: PP1_PSD_slash_PP1_minus_active_PSD_slash_PP1_sbo_24_sbc__slash_PP1_sbo_24_sbc__cplx [geometry_sbo_1_sbc_] => AMPAR_memb_slash_A845_star__B831_star_845_star_ [geometry_sbo_1_sbc_] + PP1_PSD_slash_PP1_minus_active_PSD [geometry_sbo_1_sbc_]
   rate = k3 * PP1_PSD_slash_PP1_minus_active_PSD_slash_PP1_sbo_24_sbc__slash_PP1_sbo_24_sbc__cplx
   with k3 = 3.5e-18 litre second^-1
342. PP1_PSD_slash_PP1_minus_active_PSD_slash_PP1_sbo_25_sbc__1: AMPAR_memb_slash_A831_star__B831_star_845_star_ [geometry_sbo_1_sbc_] + PP1_PSD_slash_PP1_minus_active_PSD [geometry_sbo_1_sbc_] <=> PP1_PSD_slash_PP1_minus_active_PSD_slash_PP1_sbo_25_sbc__slash_PP1_sbo_25_sbc__cplx [geometry_sbo_1_sbc_]
   rate = k1 * AMPAR_memb_slash_A831_star__B831_star_845_star_ * PP1_PSD_slash_PP1_minus_active_PSD - k2 * PP1_PSD_slash_PP1_minus_active_PSD_slash_PP1_sbo_25_sbc__slash_PP1_sbo_25_sbc__cplx
   with k1 = 8.7498e-18 litre^2 10^-6 mole^-1 second^-1, k2 = 1.4e-17 litre second^-1
343. PP1_PSD_slash_PP1_minus_active_PSD_slash_PP1_sbo_25_sbc__2: PP1_PSD_slash_PP1_minus_active_PSD_slash_PP1_sbo_25_sbc__slash_PP1_sbo_25_sbc__cplx [geometry_sbo_1_sbc_] => AMPAR_memb_slash_A_B831_star_845_star_ [geometry_sbo_1_sbc_] + PP1_PSD_slash_PP1_minus_active_PSD [geometry_sbo_1_sbc_]
   rate = k3 * PP1_PSD_slash_PP1_minus_active_PSD_slash_PP1_sbo_25_sbc__slash_PP1_sbo_25_sbc__cplx
   with k3 = 3.5e-18 litre second^-1
344. PP1_PSD_slash_PP1_minus_active_PSD_slash_PP1_sbo_26_sbc__1: AMPAR_memb_slash_A831_star_845_star__B831_star_ [geometry_sbo_1_sbc_] + PP1_PSD_slash_PP1_minus_active_PSD [geometry_sbo_1_sbc_] <=> PP1_PSD_slash_PP1_minus_active_PSD_slash_PP1_sbo_26_sbc__slash_PP1_sbo_26_sbc__cplx [geometry_sbo_1_sbc_]
   rate = k1 * AMPAR_memb_slash_A831_star_845_star__B831_star_ * PP1_PSD_slash_PP1_minus_active_PSD - k2 * PP1_PSD_slash_PP1_minus_active_PSD_slash_PP1_sbo_26_sbc__slash_PP1_sbo_26_sbc__cplx
   with k1 = 8.7498e-18 litre^2 10^-6 mole^-1 second^-1, k2 = 1.4e-17 litre second^-1
345. PP1_PSD_slash_PP1_minus_active_PSD_slash_PP1_sbo_26_sbc__2: PP1_PSD_slash_PP1_minus_active_PSD_slash_PP1_sbo_26_sbc__slash_PP1_sbo_26_sbc__cplx [geometry_sbo_1_sbc_] => AMPAR_memb_slash_A845_star__B831_star_ [geometry_sbo_1_sbc_] + PP1_PSD_slash_PP1_minus_active_PSD [geometry_sbo_1_sbc_]
   rate = k3 * PP1_PSD_slash_PP1_minus_active_PSD_slash_PP1_sbo_26_sbc__slash_PP1_sbo_26_sbc__cplx
   with k3 = 3.5e-18 litre second^-1
346. PP1_PSD_slash_PP1_minus_active_PSD_slash_PP1_sbo_27_sbc__1: AMPAR_memb_slash_A831_star__B831_star_ [geometry_sbo_1_sbc_] + PP1_PSD_slash_PP1_minus_active_PSD [geometry_sbo_1_sbc_] <=> PP1_PSD_slash_PP1_minus_active_PSD_slash_PP1_sbo_27_sbc__slash_PP1_sbo_27_sbc__cplx [geometry_sbo_1_sbc_]
   rate = k1 * AMPAR_memb_slash_A831_star__B831_star_ * PP1_PSD_slash_PP1_minus_active_PSD - k2 * PP1_PSD_slash_PP1_minus_active_PSD_slash_PP1_sbo_27_sbc__slash_PP1_sbo_27_sbc__cplx
   with k1 = 8.7498e-18 litre^2 10^-6 mole^-1 second^-1, k2 = 1.4e-17 litre second^-1
347. PP1_PSD_slash_PP1_minus_active_PSD_slash_PP1_sbo_27_sbc__2: PP1_PSD_slash_PP1_minus_active_PSD_slash_PP1_sbo_27_sbc__slash_PP1_sbo_27_sbc__cplx [geometry_sbo_1_sbc_] => AMPAR_memb_slash_A_B831_star_ [geometry_sbo_1_sbc_] + PP1_PSD_slash_PP1_minus_active_PSD [geometry_sbo_1_sbc_]
   rate = k3 * PP1_PSD_slash_PP1_minus_active_PSD_slash_PP1_sbo_27_sbc__slash_PP1_sbo_27_sbc__cplx
   with k3 = 3.5e-18 litre second^-1
348. PP1_PSD_slash_PP1_minus_active_PSD_slash_PP1_sbo_28_sbc__1: AMPAR_memb_slash_A835_star_845_star__B835_star_845_star_ [geometry_sbo_1_sbc_] + PP1_PSD_slash_PP1_minus_active_PSD [geometry_sbo_1_sbc_] <=> PP1_PSD_slash_PP1_minus_active_PSD_slash_PP1_sbo_28_sbc__slash_PP1_sbo_28_sbc__cplx [geometry_sbo_1_sbc_]
   rate = k1 * AMPAR_memb_slash_A835_star_845_star__B835_star_845_star_ * PP1_PSD_slash_PP1_minus_active_PSD - k2 * PP1_PSD_slash_PP1_minus_active_PSD_slash_PP1_sbo_28_sbc__slash_PP1_sbo_28_sbc__cplx
   with k1 = 8.7498e-18 litre^2 10^-6 mole^-1 second^-1, k2 = 1.4e-17 litre second^-1
349. PP1_PSD_slash_PP1_minus_active_PSD_slash_PP1_sbo_28_sbc__2: PP1_PSD_slash_PP1_minus_active_PSD_slash_PP1_sbo_28_sbc__slash_PP1_sbo_28_sbc__cplx [geometry_sbo_1_sbc_] => AMPAR_memb_slash_A831_star_845_star__B845_star_ [geometry_sbo_1_sbc_] + PP1_PSD_slash_PP1_minus_active_PSD [geometry_sbo_1_sbc_]
   rate = k3 * PP1_PSD_slash_PP1_minus_active_PSD_slash_PP1_sbo_28_sbc__slash_PP1_sbo_28_sbc__cplx
   with k3 = 3.5e-18 litre second^-1
350. PP1_PSD_slash_PP1_minus_active_PSD_slash_PP1_sbo_29_sbc__1: AMPAR_memb_slash_A831_star__B831_star_845_star_ [geometry_sbo_1_sbc_] + PP1_PSD_slash_PP1_minus_active_PSD [geometry_sbo_1_sbc_] <=> PP1_PSD_slash_PP1_minus_active_PSD_slash_PP1_sbo_29_sbc__slash_PP1_sbo_29_sbc__cplx [geometry_sbo_1_sbc_]
   rate = k1 * AMPAR_memb_slash_A831_star__B831_star_845_star_ * PP1_PSD_slash_PP1_minus_active_PSD - k2 * PP1_PSD_slash_PP1_minus_active_PSD_slash_PP1_sbo_29_sbc__slash_PP1_sbo_29_sbc__cplx
   with k1 = 8.7498e-18 litre^2 10^-6 mole^-1 second^-1, k2 = 1.4e-17 litre second^-1
351. PP1_PSD_slash_PP1_minus_active_PSD_slash_PP1_sbo_29_sbc__2: PP1_PSD_slash_PP1_minus_active_PSD_slash_PP1_sbo_29_sbc__slash_PP1_sbo_29_sbc__cplx [geometry_sbo_1_sbc_] => AMPAR_memb_slash_A831_star__B845_star_ [geometry_sbo_1_sbc_] + PP1_PSD_slash_PP1_minus_active_PSD [geometry_sbo_1_sbc_]
   rate = k3 * PP1_PSD_slash_PP1_minus_active_PSD_slash_PP1_sbo_29_sbc__slash_PP1_sbo_29_sbc__cplx
   with k3 = 3.5e-18 litre second^-1
352. PP1_PSD_slash_PP1_minus_active_PSD_slash_PP1_sbo_30_sbc__1: AMPAR_memb_slash_A831_star_845_star__B831_star_ [geometry_sbo_1_sbc_] + PP1_PSD_slash_PP1_minus_active_PSD [geometry_sbo_1_sbc_] <=> PP1_PSD_slash_PP1_minus_active_PSD_slash_PP1_sbo_30_sbc__slash_PP1_sbo_30_sbc__cplx [geometry_sbo_1_sbc_]
   rate = k1 * AMPAR_memb_slash_A831_star_845_star__B831_star_ * PP1_PSD_slash_PP1_minus_active_PSD - k2 * PP1_PSD_slash_PP1_minus_active_PSD_slash_PP1_sbo_30_sbc__slash_PP1_sbo_30_sbc__cplx
   with k1 = 8.7498e-18 litre^2 10^-6 mole^-1 second^-1, k2 = 1.4e-17 litre second^-1
353. PP1_PSD_slash_PP1_minus_active_PSD_slash_PP1_sbo_30_sbc__2: PP1_PSD_slash_PP1_minus_active_PSD_slash_PP1_sbo_30_sbc__slash_PP1_sbo_30_sbc__cplx [geometry_sbo_1_sbc_] => AMPAR_memb_slash_A831_star_845_star__B [geometry_sbo_1_sbc_] + PP1_PSD_slash_PP1_minus_active_PSD [geometry_sbo_1_sbc_]
   rate = k3 * PP1_PSD_slash_PP1_minus_active_PSD_slash_PP1_sbo_30_sbc__slash_PP1_sbo_30_sbc__cplx
   with k3 = 3.5e-18 litre second^-1
354. PP1_PSD_slash_PP1_minus_active_PSD_slash_PP1_sbo_31_sbc__1: AMPAR_memb_slash_A831_star__B831_star_ [geometry_sbo_1_sbc_] + PP1_PSD_slash_PP1_minus_active_PSD [geometry_sbo_1_sbc_] <=> PP1_PSD_slash_PP1_minus_active_PSD_slash_PP1_sbo_31_sbc__slash_PP1_sbo_31_sbc__cplx [geometry_sbo_1_sbc_]
   rate = k1 * AMPAR_memb_slash_A831_star__B831_star_ * PP1_PSD_slash_PP1_minus_active_PSD - k2 * PP1_PSD_slash_PP1_minus_active_PSD_slash_PP1_sbo_31_sbc__slash_PP1_sbo_31_sbc__cplx
   with k1 = 8.7498e-18 litre^2 10^-6 mole^-1 second^-1, k2 = 1.4e-17 litre second^-1
355. PP1_PSD_slash_PP1_minus_active_PSD_slash_PP1_sbo_31_sbc__2: PP1_PSD_slash_PP1_minus_active_PSD_slash_PP1_sbo_31_sbc__slash_PP1_sbo_31_sbc__cplx [geometry_sbo_1_sbc_] => AMPAR_memb_slash_A831_star__B [geometry_sbo_1_sbc_] + PP1_PSD_slash_PP1_minus_active_PSD [geometry_sbo_1_sbc_]
   rate = k3 * PP1_PSD_slash_PP1_minus_active_PSD_slash_PP1_sbo_31_sbc__slash_PP1_sbo_31_sbc__cplx
   with k3 = 3.5e-18 litre second^-1
356. PP1_PSD_slash_PP1_minus_active_PSD_slash_Deph_minus_thr305a_1: CaMKII_slash_CaMKII_minus_thr305_minus_PSD [geometry_sbo_1_sbc_] + PP1_PSD_slash_PP1_minus_active_PSD [geometry_sbo_1_sbc_] <=> PP1_PSD_slash_PP1_minus_active_PSD_slash_Deph_minus_thr305a_slash_Deph_minus_thr305a_cplx [geometry_sbo_1_sbc_]
   rate = k1 * CaMKII_slash_CaMKII_minus_thr305_minus_PSD * PP1_PSD_slash_PP1_minus_active_PSD - k2 * PP1_PSD_slash_PP1_minus_active_PSD_slash_Deph_minus_thr305a_slash_Deph_minus_thr305a_cplx
   with k1 = 2.45142e-17 litre^2 10^-6 mole^-1 second^-1, k2 = 1e-16 litre second^-1
357. PP1_PSD_slash_PP1_minus_active_PSD_slash_Deph_minus_thr305a_2: PP1_PSD_slash_PP1_minus_active_PSD_slash_Deph_minus_thr305a_slash_Deph_minus_thr305a_cplx [geometry_sbo_1_sbc_] => CaMKII_slash_CaMKII_minus_PSD [geometry_sbo_1_sbc_] + PP1_PSD_slash_PP1_minus_active_PSD [geometry_sbo_1_sbc_]
   rate = k3 * PP1_PSD_slash_PP1_minus_active_PSD_slash_Deph_minus_thr305a_slash_Deph_minus_thr305a_cplx
   with k3 = 2.5e-17 litre second^-1
358. PKC_minus_active_slash_PKC_minus_phosph_minus_neurogranin_1: CaM_slash_neurogranin [geometry] + PKC_minus_active [geometry] <=> PKC_minus_active_slash_PKC_minus_phosph_minus_neurogranin_slash_PKC_minus_phosph_minus_neurogranin_cplx [geometry]
   rate = k1 * CaM_slash_neurogranin * PKC_minus_active - k2 * PKC_minus_active_slash_PKC_minus_phosph_minus_neurogranin_slash_PKC_minus_phosph_minus_neurogranin_cplx
   with k1 = 9.18005e-18 litre^2 10^-6 mole^-1 second^-1, k2 = 2.106e-16 litre second^-1
   Rates from Huang et al ABB 305:2 570-580 1993
359. PKC_minus_active_slash_PKC_minus_phosph_minus_neurogranin_2: PKC_minus_active_slash_PKC_minus_phosph_minus_neurogranin_slash_PKC_minus_phosph_minus_neurogranin_cplx [geometry] => CaM_slash_neurogranin_star_ [geometry] + PKC_minus_active [geometry]
   rate = k3 * PKC_minus_active_slash_PKC_minus_phosph_minus_neurogranin_slash_PKC_minus_phosph_minus_neurogranin_cplx
   with k3 = 5.22e-17 litre second^-1
360. PKC_minus_active_slash_PKC_minus_phosph_minus_ng_minus_CaM_1: CaM_slash_neurogranin_minus_CaM [geometry] + PKC_minus_active [geometry] <=> PKC_minus_active_slash_PKC_minus_phosph_minus_ng_minus_CaM_slash_PKC_minus_phosph_minus_ng_minus_CaM_cplx [geometry]
   rate = k1 * CaM_slash_neurogranin_minus_CaM * PKC_minus_active - k2 * PKC_minus_active_slash_PKC_minus_phosph_minus_ng_minus_CaM_slash_PKC_minus_phosph_minus_ng_minus_CaM_cplx
   with k1 = 5.50784e-18 litre^2 10^-6 mole^-1 second^-1, k2 = 1.26e-16 litre second^-1
   Rates are 60% those of PKC-phosph-neurogranin. See Huang et al ABB 305:2 570-580 1993
361. PKC_minus_active_slash_PKC_minus_phosph_minus_ng_minus_CaM_2: PKC_minus_active_slash_PKC_minus_phosph_minus_ng_minus_CaM_slash_PKC_minus_phosph_minus_ng_minus_CaM_cplx [geometry] => CaM_slash_CaM [geometry] + CaM_slash_neurogranin_star_ [geometry] + PKC_minus_active [geometry]
   rate = k3 * PKC_minus_active_slash_PKC_minus_phosph_minus_ng_minus_CaM_slash_PKC_minus_phosph_minus_ng_minus_CaM_cplx
   with k3 = 3.15e-17 litre second^-1
362. PKC_minus_active_slash_phosph_minus_AC2_1: AC_slash_AC2 [geometry] + PKC_minus_active [geometry] <=> PKC_minus_active_slash_phosph_minus_AC2_slash_phosph_minus_AC2_cplx [geometry]
   rate = k1 * AC_slash_AC2 * PKC_minus_active - k2 * PKC_minus_active_slash_phosph_minus_AC2_slash_phosph_minus_AC2_cplx
   with k1 = 5.39995e-17 litre^2 10^-6 mole^-1 second^-1, k2 = 1.44e-15 litre second^-1
   Phorbol esters have little effect on AC1 or on the Gs-stimulation of AC2. So in this model we are only dealing with the increase in basal activation of AC2 induced by PKC k1 = 1.66e-6 k2 = 16 k3 =4
363. PKC_minus_active_slash_phosph_minus_AC2_2: PKC_minus_active_slash_phosph_minus_AC2_slash_phosph_minus_AC2_cplx [geometry] => AC_slash_AC2_star_ [geometry] + PKC_minus_active [geometry]
   rate = k3 * PKC_minus_active_slash_phosph_minus_AC2_slash_phosph_minus_AC2_cplx
   with k3 = 3.6e-16 litre second^-1
364. PKC_minus_active_slash_PKC_minus_phosph_minus_neurogranin_PSD_1: CaM_slash_neurogranin_PSD [geometry_sbo_1_sbc_] + PKC_minus_active [geometry] <=> PKC_minus_active_slash_PKC_minus_phosph_minus_neurogranin_PSD_slash_PKC_minus_phosph_minus_neurogranin_PSD_cplx [geometry]
   rate = k1 * CaM_slash_neurogranin_PSD * PKC_minus_active - k2 * PKC_minus_active_slash_PKC_minus_phosph_minus_neurogranin_PSD_slash_PKC_minus_phosph_minus_neurogranin_PSD_cplx
   with k1 = 1.02001e-18 litre^2 10^-6 mole^-1 second^-1, k2 = 2.106e-16 litre second^-1
   Rates from Huang et al ABB 305:2 570-580 1993
365. PKC_minus_active_slash_PKC_minus_phosph_minus_neurogranin_PSD_2: PKC_minus_active_slash_PKC_minus_phosph_minus_neurogranin_PSD_slash_PKC_minus_phosph_minus_neurogranin_PSD_cplx [geometry] => CaM_slash_neurogranin_star__PSD [geometry_sbo_1_sbc_] + PKC_minus_active [geometry]
   rate = k3 * PKC_minus_active_slash_PKC_minus_phosph_minus_neurogranin_PSD_slash_PKC_minus_phosph_minus_neurogranin_PSD_cplx
   with k3 = 5.22e-17 litre second^-1
366. PKC_minus_active_slash_PKC_minus_phosph_minus_ng_minus_CaM_PSD_1: CaM_slash_neurogranin_minus_CaM_PSD [geometry_sbo_1_sbc_] + PKC_minus_active [geometry] <=> PKC_minus_active_slash_PKC_minus_phosph_minus_ng_minus_CaM_PSD_slash_PKC_minus_phosph_minus_ng_minus_CaM_PSD_cplx [geometry]
   rate = k1 * CaM_slash_neurogranin_minus_CaM_PSD * PKC_minus_active - k2 * PKC_minus_active_slash_PKC_minus_phosph_minus_ng_minus_CaM_PSD_slash_PKC_minus_phosph_minus_ng_minus_CaM_PSD_cplx
   with k1 = 6.11982e-19 litre^2 10^-6 mole^-1 second^-1, k2 = 1.26e-16 litre second^-1
   Rates are 60% those of PKC-phosph-neurogranin. See Huang et al ABB 305:2 570-580 1993
367. PKC_minus_active_slash_PKC_minus_phosph_minus_ng_minus_CaM_PSD_2: PKC_minus_active_slash_PKC_minus_phosph_minus_ng_minus_CaM_PSD_slash_PKC_minus_phosph_minus_ng_minus_CaM_PSD_cplx [geometry] => CaM_slash_CaM_minus_PSD [geometry_sbo_1_sbc_] + CaM_slash_neurogranin_star__PSD [geometry_sbo_1_sbc_] + PKC_minus_active [geometry]
   rate = k3 * PKC_minus_active_slash_PKC_minus_phosph_minus_ng_minus_CaM_PSD_slash_PKC_minus_phosph_minus_ng_minus_CaM_PSD_cplx
   with k3 = 3.15e-17 litre second^-1

Rules and equations
- CaMKII_slash_tot_CaM_CaMKII = CaMKII_slash_CaMKII_minus_CaM + CaMKII_slash_CaMKII_minus_thr286_star__minus_CaM
- CaMKII_slash_tot_autonomous_CaMKII = CaMKII_slash_CaMKII_minus_thr286 + CaMKII_slash_CaMKII_star__star__star_ + CaMKII_slash_basal_CaMKII_cyt
- CaMKII_slash_tot_CaMKII_cyt = CaMKII_slash_CaMKII_minus_CaM + CaMKII_slash_CaMKII_minus_thr286_star__minus_CaM + CaMKII_slash_CaMKII_minus_thr286 + CaMKII_slash_CaMKII_star__star__star_ + CaMKII_slash_CaMK_minus_thr305 + CaMKII_slash_CaMKII + CaMKII_slash_basal_CaMKII_cyt
- CaMKII_slash_act_CaMKII_cyt = CaMKII_slash_tot_CaM_CaMKII + CaMKII_slash_tot_autonomous_CaMKII
- CaMKII_slash_tot_minus_auto_minus_PSD = CaMKII_slash_CaMKII_minus_thr286_minus_PSD + CaMKII_slash_CaMKII_star__star__star__minus_PSD + CaMKII_slash_basal_CaMKII_PSD
- CaMKII_slash_actCaMKII_minus_PSD = CaMKII_slash_CaMKII_minus_thr286_minus_CaM_minus_PSD + CaMKII_slash_CaMKII_minus_CaM_minus_PSD + CaMKII_slash_tot_minus_auto_minus_PSD
- CaMKII_slash_tot_CaMKII_PSD = CaMKII_slash_actCaMKII_minus_PSD + CaMKII_slash_CaMKII_minus_PSD + CaMKII_slash_CaMKII_minus_thr305_minus_PSD
- CaMKII_slash_tot_minus_CaM_minus_CaMKII_minus_PSD = CaMKII_slash_CaMKII_minus_thr286_minus_CaM_minus_PSD + CaMKII_slash_CaMKII_minus_CaM_minus_PSD
- CaMKII_slash_286P_minus_PSD = CaMKII_slash_CaMKII_minus_thr286_minus_CaM_minus_PSD + CaMKII_slash_CaMKII_minus_thr286_minus_PSD
- AMPAR_slash_I_845 = AMPAR_slash_A831_star__B831_star_ + AMPAR_slash_A_B831_star_ + AMPAR_slash_A831_star__B + AMPAR_slash_A_B
- AMPAR_slash_I_845_minus_P = AMPAR_slash_A831_star_845_star__B831_star_ + AMPAR_slash_A845_star__B831_star_ + AMPAR_slash_A831_star_845_star__B + AMPAR_slash_A845_star__B + AMPAR_slash_A831_star__B831_star_845_star_ + AMPAR_slash_A_B831_star_845_star_ + AMPAR_slash_A831_star__B845_star_ + AMPAR_slash_A_B845_star_
- AMPAR_slash_I_845_PP = AMPAR_slash_A835_star_845_star__B835_star_845_star_ + AMPAR_slash_A845_star__B831_star_845_star_ + AMPAR_slash_A831_star_845_star__B845_star_ + AMPAR_slash_A845_star__B845_star_
- AMPAR_slash_tot_I_GluR12 = AMPAR_slash_I_845 + AMPAR_slash_I_845_minus_P + AMPAR_slash_I_845_PP
- AMPAR_slash_total_Int = AMPAR_slash_tot_I_GluR12 + AMPAR_slash_GluR23_I
- AMPAR_memb_slash_Ser845_minus_PP = AMPAR_memb_slash_A845_star__B845_star_ + AMPAR_memb_slash_A831_star_845_star__B845_star_ + AMPAR_memb_slash_A845_star__B831_star_845_star_ + AMPAR_memb_slash_A835_star_845_star__B835_star_845_star_
- AMPAR_memb_slash_Ser845_minus_P = AMPAR_memb_slash_A845_star__B + AMPAR_memb_slash_A831_star_845_star__B + AMPAR_memb_slash_A845_star__B831_star_ + AMPAR_memb_slash_A831_star_845_star__B831_star_ + AMPAR_memb_slash_A_B845_star_ + AMPAR_memb_slash_A831_star__B845_star_ + AMPAR_memb_slash_A_B831_star_845_star_ + AMPAR_memb_slash_A831_star__B831_star_845_star_
- AMPAR_memb_slash_Ser845 = AMPAR_memb_slash_A_B + AMPAR_memb_slash_A831_star__B + AMPAR_memb_slash_A_B831_star_ + AMPAR_memb_slash_A831_star__B831_star_
- AMPAR_memb_slash_tot_mem_GluR12 = AMPAR_memb_slash_Ser845 + AMPAR_memb_slash_Ser845_minus_P + AMPAR_memb_slash_Ser845_minus_PP
- AMPAR_memb_slash_total_mem = AMPAR_memb_slash_GluR23_M + AMPAR_memb_slash_tot_mem_GluR12
- AMPAR_memb_slash_Ser831 = AMPAR_memb_slash_A845_star__B845_star_ + AMPAR_memb_slash_A_B845_star_ + AMPAR_memb_slash_A845_star__B + AMPAR_memb_slash_A_B
- AMPAR_memb_slash_Ser831_minus_P = AMPAR_memb_slash_A831_star_845_star__B845_star_ + AMPAR_memb_slash_A845_star__B831_star_845_star_ + AMPAR_memb_slash_A831_star__B845_star_ + AMPAR_memb_slash_A_B831_star_845_star_ + AMPAR_memb_slash_A831_star_845_star__B + AMPAR_memb_slash_A845_star__B831_star_ + AMPAR_memb_slash_A831_star__B + AMPAR_memb_slash_A_B831_star_
- AMPAR_memb_slash_Ser831_minus_PP = AMPAR_memb_slash_A835_star_845_star__B835_star_845_star_ + AMPAR_memb_slash_A831_star__B831_star_845_star_ + AMPAR_memb_slash_A831_star_845_star__B831_star_ + AMPAR_memb_slash_A831_star__B831_star_